# CIMIP6
Organism: Homo sapiens
Identifier: Q8N5S3
Protein name: Ciliary microtubule inner protein 6

Regulation collected from pathway and interaction resources:
AR (Androgen receptor) regulates transcription of CIMIP6 [HTRIdb; PMID 20610535]

Intercellular roles and location: intracellular